Pathway figure: Functional network overrepresented in the list of differentially expressed miRNAs in response to infection of bovine macrophages with Streptococcus agalactiae strain (a) ST103 and (b) ST12
Paper: MicroRNA expression profiles of bovine monocyte-derived macrophages infected in vitro with two strains of Streptococcus agalactiae. Anna Monika Lewandowska-Sabat, et al. BMC Genomics. 2018;19:241. PMC5894239, F5
Text mining of the figure suggests these Homo sapiens genes: MIR708, AR, MRAP, MIR223
Text mining of the figure suggests these Mus musculus genes: Mir708, Tind, wd, Ar, Mrap, nd, Mir223, mn

Caption: Functional network overrepresented in the list of differentially expressed miRNAs in response to infection of bovine macrophages with Streptococcus agalactiae strain (a) ST103 and (b) ST12. Ingenuity Pathway Analysis (IPA) identified 6 associated molecules with a network score of 16 for ST103 and 13 associated molecules with a network score of 31 for ST12
